Reactions and enzymes of one metabolic pathway
1. 5'-deoxyadenosine + H2O = 5-deoxy-D-ribose + adenine
   enzyme: aminodeoxyfutalosine nucleosidase (EC 3.2.2.30); adenosine nucleosidase (EC 3.2.2.7) [Arabidopsis thaliana NSH3, URH1]; adenosylhomocysteine nucleosidase (EC 3.2.2.9) [Escherichia coli K-12 mtnN; Arabidopsis thaliana MTN2; Bacillus subtilis subsp. subtilis str. 168 mtnN]
   note: natural substrates
   ids: MetaCyc RXN0-6550; BRENDA BR53083
2. ATP + 5-deoxy-D-ribose = ADP + 5-deoxy-alpha-D-ribose 1-phosphate + H+
   enzyme: S-methyl-5-thioribose kinase (EC 2.7.1.100) [Arabidopsis thaliana MTK; Bacillus subtilis subsp. subtilis str. 168 mtnK]
   note: natural substrates
   ids: MetaCyc RXN-21317
3. 5-deoxy-alpha-D-ribose 1-phosphate = 5-deoxy-D-ribulose 1-phosphate
   enzyme: S-methyl-5-thioribose-1-phosphate isomerase (EC 5.3.1.23) [Homo sapiens MRI1; Mus musculus Mri1; Saccharomyces cerevisiae S288C MRI1; Arabidopsis thaliana At2g05830; Bacillus subtilis subsp. subtilis str. 168 mtnA]
   note: natural substrates
   ids: MetaCyc RXN-21315
4. 5-Deoxy-D-ribulose 1-phosphate <=> Glycerone phosphate + Acetaldehyde
   enzyme: 5-deoxyribulose 1-phosphate aldolase (EC 4.1.2.62)
   note: natural substrates
   ids: MetaCyc RXN-21316; BRENDA BR53088
Gene names in square brackets are Swiss-Prot proteins with that EC number.

Pathway: 5'-deoxyadenosine degradation II (MetaCyc pathway; reactions matched in BKMS-react)